Organism: Homo sapiens
Source: miRTarBase
Content: experimentally tested microRNA to target interactions; genes are those of the organism named

Repressed targets with strong evidence (1):
- IGBP1 (immunoglobulin binding protein 1): Luciferase reporter assay, qRT-PCR, Western blot (site GUGUGUA, GACACAA); PMID 28012229

Weak evidence from HITS-CLIP, PMID 19536157 (10):
- GRIN2A (glutamate ionotropic receptor NMDA type subunit 2A)
- NUP205 (nucleoporin 205)
- PPARGC1A (PPARG coactivator 1 alpha)
- PPP1CB (protein phosphatase 1 catalytic subunit beta)
- RAD54L2 (RAD54 like 2)
- RAPH1 (Ras association (RalGDS/AF-6) and pleckstrin homology domains 1)
- RBM41 (RNA binding motif protein 41)
- SORBS3 (sorbin and SH3 domain containing 3)
- SPCS2 (signal peptidase complex subunit 2)
- SYNRG (synergin gamma)

Weak evidence from HITS-CLIP, PMID 21572407 (19):
SIK3, WDTC1, STYX, CCN4, STAM, MTF1, CHAF1B, ADAMTS9, CALHM5, C18orf32, SRGAP2, SNRK, PAPPA, GREB1L, ZBED3, NBPF10, FHIP2A, FAM47E-STBD1, B4GALT6

Weak evidence from HITS-CLIP, PMID 22927820 (1):
GPR21

Weak evidence from HITS-CLIP, PMID 23313552 (11):
- ALDH1A3 (aldehyde dehydrogenase 1 family member A3)
- COBLL1 (cordon-bleu WH2 repeat protein like 1)
- CRLS1 (cardiolipin synthase 1)
- F2RL1 (F2R like trypsin receptor 1)
- KHDC4 (KH domain containing 4, pre-mRNA splicing factor)
- MC2R (melanocortin 2 receptor)
- MGAT5 (alpha-1,6-mannosylglycoprotein 6-beta-N-acetylglucosaminyltransferase)
- MOBP (myelin associated oligodendrocyte basic protein)
- PAK6 (p21 (RAC1) activated kinase 6)
- PEAK1 (pseudopodium enriched atypical kinase 1)
- RNMT (RNA guanine-7 methyltransferase)

Weak evidence from HITS-CLIP, PMID 23824327 (207):
ABCC6, ADAM9, ADAMTS4, ADCYAP1R1, AGAP1, AGO3, AKAIN1, ARL6IP6, ARNT, ARPC1B, ASCC1, ASS1, ATG10, ATP2A2, ATXN3, ATXN7L3B, B3GALT5, B4GALT5, BAMBI, BEX4, BMP10, BSN, C1orf216, CA8, CACFD1,
CACNG8, CACUL1, CBX3, CBY3, CCDC149, CCDC160, CCDC174, CD99, CDK6, CEP135, CEP162, CHEK1, CHRFAM7A, CHST15, CISD2, CLEC4D, CLSTN3, CRB2, CSMD2, CSRNP3, CTTNBP2NL, DCP2, DDB1, DDHD1, DENND2C,
DNAJC19, DOK6, DRC5, DUSP18, EGR3, ELK1, ELOF1, FASLG, FGFBP3, FHOD1, FOXL1, FOXP4, FSIP2, GABPB1, GASK1A, GCK, GDNF, GEMIN6, GID4, GLCCI1, GNA14, GNAI1, GPRIN3, GPX6, GRIPAP1,
HEMGN, HLF, ICAM1, IFTAP, IGF1R, IKBKG, IL1RAPL1, JPH2, KCNA4, KCNJ12, KIF13A, KLHL3, KLHL42, KRTAP4-9, KYNU, LANCL3, LARP4B, LFNG, LILRB1, LINC02898, LMX1A, LPAR3, LRP8, LSM14A, LYRM7,
MACC1, MAPK6, MARCHF5, MATN1, MED24, MEF2D, METTL16, MICA, MLXIP, MOSMO, MTPN, MVB12B, NACC1, NCOA3, NDRG4, NDUFS2, NFATC2, NMRK1, NPBWR1, NPTXR, NUDT3, PAG1, PALM2AKAP2, PARD3B, PAX3,
PCDH7, PCNX1, PHEX, PHF8, PHKA1, PLEKHA2, PPARGC1B, PRRG3, PRSS23, PTBP3, PTP4A2, PTPN3, QSOX2, RABGAP1, RAP2B, RAPGEF1, RDX, RIMS3, RNF121, RTF1, SCN4A, SEMA4C, SGIP1, SLC1A4, SLC22A1,
SLC22A4, SLC23A3, SLC35B4, SLC36A1, SLC44A1, SLC5A7, SLC7A11, SLCO1B3, SLITRK4, SMCHD1, SOD2, SP1, SPATA13, SPOCK2, SPOPL, SPRING1, SRCAP, SS18, STK36, STX1B, SYT17, SYTL4, TANK, TAS2R30, TBCK,
TCF15, TIGIT, TIMM8A, TIPRL, TMEM51, TMEM78, TMEM79, TMOD2, TMPPE, TNFSF4, TOB2, TSPAN1, TSPAN14, TUBD1, TWIST1, UBE2H, UNC5B, USF3, WDR3, WNK3, WSCD2, YAE1, ZDHHC17, ZDHHC21, ZFP1,
ZKSCAN4, ZNF415, ZNF428, ZNF431, ZNF610, ZNF670, ZXDA

Weak evidence from HITS-CLIP, PMID 24906430 (35):
ABCF3, ASAH2B, BHLHE40, BUB1, CD2AP, CFAP418, CLEC14A, DONSON, EHD2, FAM216B, FGF9, FIG4, HYCC2, ITGBL1, KCNB1, KIF5C, LNPEP, MCTS1, MED28, MUC15, NECAB1, NFAT5, NOTCH2NLA, NSUN3, PRKX,
REEP3, SMIM15, SYT2, TBX4, UGT8, VAPB, WNT7A, WNT9A, ZBTB42, ZMAT4

Weak evidence from HITS-CLIP, PMID 27418678 (3):
- EAF1 (ELL associated factor 1)
- ETFDH (electron transfer flavoprotein dehydrogenase)
- FOXL2NB (FOXL2 neighbor)

Weak evidence from HITS-CLIP, PMID 28735896 (1):
- AKAP11 (A-kinase anchoring protein 11)

Weak evidence from PAR-CLIP, HITS-CLIP, PMID 21572407 (21):
ZNF562, PALS2, NUP37, NDUFS1, TIMM10, VAC14, BLOC1S4, RHCG, ZNF551, CYLD, ARF3, LILRB2, CLEC12A, ASH1L, SLC12A2, PELP1, TAOK1, MYADM, VEGFA, SV2B, PLCXD1

Weak evidence from PAR-CLIP, PMID 20371350 (7):
- ANKRD40 (ankyrin repeat domain 40)
- C9orf78 (chromosome 9 open reading frame 78)
- CPSF6 (cleavage and polyadenylation specific factor 6)
- EIF1AX (eukaryotic translation initiation factor 1A X-linked)
- GRPEL2 (GrpE like 2, mitochondrial)
- KCNC4 (potassium voltage-gated channel subfamily C member 4)
- RAB1A (RAB1A, member RAS oncogene family)

Weak evidence from PAR-CLIP, PMID 21572407 (34):
DNTTIP2 FASTKD4 SPTLC2 MESD SFXN5 ZNF678 STRBP NLRP8 KCNJ3 ABHD18 ARF6 LAMTOR3 TRAF5 YY1 PHF13 OPN5 CD19 WDR26 AMMECR1 POT1 TNRC6B CCND1 TFCP2 BAG4 UBTF
ZIC5 RASSF6 DIDO1 IRS1 SLC6A6 OCLN FKBP14 UGT2B4 DMXL1

Weak evidence from PAR-CLIP, PMID 22012620 (12):
- ART4 (ADP-ribosyltransferase 4 (inactive) (Dombrock blood group))
- ESYT2 (extended synaptotagmin 2)
- TRPC5 (transient receptor potential cation channel subfamily C member 5)
- HAT1 (histone acetyltransferase 1)
- VANGL1 (VANGL planar cell polarity protein 1)
- TATDN2 (TatD DNase domain containing 2)
- IL5RA (interleukin 5 receptor subunit alpha)
- CCN2 (cellular communication network factor 2)
- DYRK2 (dual specificity tyrosine phosphorylation regulated kinase 2)
- CCDC169 (coiled-coil domain containing 169)
- WAPL (WAPL cohesin release factor)
- BMP2K (BMP2 inducible kinase)

Weak evidence from PAR-CLIP, PMID 22100165 (1):
ANTXR2

Weak evidence from PAR-CLIP, PMID 23446348 (52):
- CRK (CRK proto-oncogene, adaptor protein)
- DBT (dihydrolipoamide branched chain transacylase E2)
- KLHL23 (kelch like family member 23)
- AGPS (alkylglycerone phosphate synthase)
- VENTX (VENT homeobox)
- TECRL (trans-2,3-enoyl-CoA reductase like)
- INTU (inturned planar cell polarity protein)
- MON1B (MON1 vesicular trafficking associated B)
- NR2C2 (nuclear receptor subfamily 2 group C member 2)
- LRRC63 (leucine rich repeat containing 63)
- RHOQ (ras homolog family member Q)
- CD180 (CD180 molecule)
- CLIC4 (CLIC family member 4)
- NEXMIF (neurite extension and migration factor)
- PLRG1 (pleiotropic regulator 1)
- IL6ST (interleukin 6 cytokine family signal transducer)
- CASD1 (CAS1 domain sialic acid O acetyltransferase 1)
- ZBTB20 (zinc finger and BTB domain containing 20)
- BRIX1 (biogenesis of ribosomes BRX1)
- WDR17 (WD repeat domain 17)
- TSPAN2 (tetraspanin 2)
- PIK3CG (phosphatidylinositol-4,5-bisphosphate 3-kinase catalytic subunit gamma)
- SLC35E3 (solute carrier family 35 member E3)
- PLAG1 (PLAG1 zinc finger)
- PIAS1 (protein inhibitor of activated STAT 1)
- WDR72 (WD repeat domain 72)
- HHIP (hedgehog interacting protein)
- UCHL3 (ubiquitin C-terminal hydrolase L3)
- EIF5 (eukaryotic translation initiation factor 5)
- BRI3BP (BRI3 binding protein)
- FBXO9 (F-box protein 9)
- KPNA4 (karyopherin subunit alpha 4)
- HMGB2 (high mobility group box 2)
- CFL2 (cofilin 2)
- BACH1 (BTB domain and CNC homolog 1)
- ZNF780A (zinc finger protein 780A)
- PIK3R1 (phosphoinositide-3-kinase regulatory subunit 1)
- AJAP1 (adherens junctions associated protein 1)
- PDCD10 (programmed cell death 10)
- BRMS1L (BRMS1 like transcriptional repressor)
- ANKRD44 (ankyrin repeat domain 44)
- ASB6 (ankyrin repeat and SOCS box containing 6)
- CCT4 (chaperonin containing TCP1 subunit 4)
- ZMYM2 (zinc finger MYM-type containing 2)
- KCNK1 (potassium two pore domain channel subfamily K member 1)
- PHAX (phosphorylated adaptor for RNA export)
- ZC3H6 (zinc finger CCCH-type containing 6)
- SCIN (scinderin)
- STARD8 (StAR related lipid transfer domain containing 8)
- LONRF3 (LON peptidase N-terminal domain and ring finger 3)
- TBPL1 (TATA-box binding protein like 1)
- ZDHHC5 (zDHHC palmitoyltransferase 5)

Weak evidence from PAR-CLIP, PMID 23592263 (8):
- FAM177A1 (family with sequence similarity 177 member A1)
- NAP1L1 (nucleosome assembly protein 1 like 1)
- NR3C1 (nuclear receptor subfamily 3 group C member 1)
- PCBP1 (poly(rC) binding protein 1)
- PNRC1 (proline rich nuclear receptor coactivator 1)
- PPP2R5E (protein phosphatase 2 regulatory subunit B'epsilon)
- SERINC1 (serine incorporator 1)
- SRSF1 (serine and arginine rich splicing factor 1)

Weak evidence from PAR-CLIP, PMID 24398324 (1):
- PPTC7 (protein phosphatase targeting COQ7)

Weak evidence from PAR-CLIP, PMID 26701625 (3):
SBF1 SF1 LMNB2

Weak evidence from PAR-CLIP, PMID 27292025 (1):
TRMT112

microRNA: hsa-miR-3941
